guanidinoacetic acid (Homo sapiens): relations recorded in Recon X
Pathway Commons derived these pairs by rule from the database's reactions. Any PMIDs belong to those reactions, and may not test the pair.

guanidinoacetic acid is produced from L-argininium(1+) [PMID 8547310, 9148748, 9218780, 11555793]; S-adenosyl-L-homocysteine [PMID 2001229]; creatine [PMID 2001229]; glycine [PMID 8547310].
guanidinoacetic acid is used to produce L-argininium(1+) [PMID 8547310]; S-adenosyl-L-homocysteine [PMID 2001229]; creatine [PMID 2001229]; glycine [PMID 8547310].
guanidinoacetic acid reacts with S-adenosyl-L-methionine [PMID 2001229]; ornithine [PMID 8547310].